Reaction: Benzyloxycarbonyl-Gly-Leu-Gly (MNXM167204) + H2O (WATER) = N-benzyloxycarbonylglycine (MNXM4725) + Leu-Gly (MNXM727717)
Not balanced or not checked.
Compounds:
- Benzyloxycarbonyl-Gly-Leu-Gly (MNXM167204; sabiorkM:29506)
- H2O (WATER; mnx:WATER), H2O, charge 0, SMILES [H]O[H]
- N-benzyloxycarbonylglycine (MNXM4725; chebi:368997), C10H10NO4, charge -1, SMILES O=C([O-])CNC(=O)OCC1=CC=CC=C1
- Leu-Gly (MNXM727717; chebi:74534), C8H16N2O3, charge 0, SMILES CC(C)C[C@H](N)C(=O)NCC(=O)O

The same reaction in each source database:
- SABIO-RK: H2O + Benzyloxycarbonyl-Gly-Leu-Gly = L-Leucylglycine + Benzyloxycarbonyl-Gly

Names: thermolysin
EC numbers: 3.4.24.27 (thermolysin)
Source identifiers: SABIO-RK 13842
MetaNetX MNXR132384
